MNXR163981: reaction in the MetaNetX namespace

Reaction: hexadecanoyl-AMP (MNXM147120) + a holo-[(hydroxy)phthioceranic acid synthase] (MNXM162786) = H(+) (MNXM1) + AMP (MNXM728294) + O-(S-hexadecanoylpantetheine-4'-phosphoryl)-L-serine residue (MNXM728537)
Mass and charge balanced.
Compounds:
- hexadecanoyl-AMP (MNXM147120; chebi:83627), C26H43N5O8P, charge -1, SMILES CCCCCCCCCCCCCCCC(=O)OP(=O)([O-])OC[C@H]1O[C@@H](N2C=NC3=C2N=CN=C3N)[C@H](O)[C@@H]1O
- a holo-[(hydroxy)phthioceranic acid synthase] (MNXM162786; metacycM:PKS2), C14H25N3O8PS*2, charge -1, SMILES [*]N[C@@H](COP(=O)([O-])OCC(C)(C)[C@@H](O)C(=O)NCCC(=O)NCCS)C([*])=O
- H(+) (MNXM1; mnx:PROTON), H, charge 1, SMILES [H+]
- AMP (MNXM728294; chebi:456215), C10H12N5O7P, charge -2, SMILES NC1=NC=NC2=C1N=CN2[C@@H]1O[C@H](COP(=O)([O-])[O-])[C@@H](O)[C@H]1O
- O-(S-hexadecanoylpantetheine-4'-phosphoryl)-L-serine residue (MNXM728537; chebi:78483), C30H55N3O9PS*2, charge -1, SMILES [*]N[C@@H](COP(=O)([O-])OCC(C)(C)[C@@H](O)C(=O)NCCC(=O)NCCSC(=O)CCCCCCCCCCCCCCC)C([*])=O

The same reaction in each source database:
- MetaCyc RXN-18540: (palmitoyl)adenylate + a holo-[(hydroxy)phthioceranic acid synthase] => a palmitoyl-[(hydroxy)phthioceranic acid synthase] + AMP + H+
